MNXR197231: reaction in the MetaNetX namespace

Reaction: 4-methoxyglucobrassicin + H2O = 4-methoxy-3-indolylmethyl glucosinolate aglycone + D-glucose + H(+)
Mass and charge balanced.
Compounds:
- 4-methoxyglucobrassicin (MNXM1104978; metacycM:4-METHOXY-3-INDOLYLMETHYL-GLUCOSINOLATE), C17H21N2O10S2, charge -1, SMILES COC1=CC=CC2=C1C(C/C(=N/OS(=O)(=O)[O-])S[C@@H]1O[C@H](CO)[C@@H](O)[C@H](O)[C@H]1O)=CN2
- H2O (WATER; mnx:WATER), H2O, charge 0, SMILES [H]O[H]
- 4-methoxy-3-indolylmethyl glucosinolate aglycone (MNXM1363461; seedM:cpd26652), C11H10N2O5S2, charge -2, SMILES COC1=CC=CC2=C1C(CC(=S)[N-]OS(=O)(=O)[O-])=CN2
- D-glucose (MNXM1364061; chebi:4167), C6H12O6, charge 0, SMILES OC[C@H]1OC(O)[C@H](O)[C@@H](O)[C@@H]1O
- H(+) (MNXM1; mnx:PROTON), H, charge 1, SMILES [H+]

The same reaction in each source database:
- ModelSEED rxn48110: H2O + 4-Methoxyglucobrassicin = D-Glucose + H+ + 4-methoxy-3-indolylmethyl glucosinolate aglycone
